Organism: Bos taurus
Type: enzyme
General function: Involved in histone acetyltransferase activity

Associated metabolites:
Zinc

Protein: Hmm291030 (UniProt A0A2V3, BMDBP02518)